Pentose phosphate pathway in Salmonella choleraesuis (strain SC-B67)

Class: Carbohydrate degradation

Sub-pathway: D-ribose 5-phosphate from D-ribulose 5-phosphate (non-oxidative stage)
Step 1 of 1: Ribose-5-phosphate isomerase A, gene rpiA (SCH_3004), UniProt Q57K52, EC 5.3.1.6
  aldehydo-D-ribose 5-phosphate = D-ribulose 5-phosphate [RHEA:14657]
  Function: Catalyzes the reversible conversion of ribose-5-phosphate to ribulose 5-phosphate.
  Evidence for the pathway: by sequence model

Sub-pathway: D-glyceraldehyde 3-phosphate and beta-D-fructose 6-phosphate from D-ribose 5-phosphate and D-xylulose 5-phosphate (non-oxidative stage)
Step 2 of 3: Transaldolase 1, gene tal1 (SCH_0007), UniProt Q57TP8, EC 2.2.1.2
  D-sedoheptulose 7-phosphate + D-glyceraldehyde 3-phosphate = D-erythrose 4-phosphate + beta-D-fructose 6-phosphate [RHEA:17053]
  Location: Cytoplasm
  Evidence for the pathway: by sequence model
Step 2 of 3: Transaldolase 2, gene tal2 (SCH_2469), UniProt Q57LN7, EC 2.2.1.2
  D-sedoheptulose 7-phosphate + D-glyceraldehyde 3-phosphate = D-erythrose 4-phosphate + beta-D-fructose 6-phosphate [RHEA:17053]
  Location: Cytoplasm
  Evidence for the pathway: by sequence model

Sub-pathway: D-ribulose 5-phosphate from D-glucose 6-phosphate (oxidative stage)
Step 2 of 3: 6-phosphogluconolactonase, gene pgl (SCH_0783), UniProt Q57RH2, EC 3.1.1.31
  6-phospho-D-glucono-1,5-lactone + H2O = 6-phospho-D-gluconate + H(+) [RHEA:12556]
  Function: Catalyzes the hydrolysis of 6-phosphogluconolactone to 6-phosphogluconate.
  Evidence for the pathway: by sequence model
